Organism: Lactobacillus delbrueckii subsp. bulgaricus (strain ATCC BAA-365 / Lb-18)

Sub-pathway: AMP from ADP
Step 1 of 1: Adenylate kinase, gene adk (LBUL_0371), UniProt Q04BZ4, EC 2.7.4.3
  AMP + ATP = 2 ADP [RHEA:12973]
  Location: Cytoplasm
  Evidence for the pathway: by sequence model

Sub-pathway: AMP from adenine
Step 1 of 1: Adenine phosphoribosyltransferase, gene apt (LBUL_1222), UniProt Q049X1, EC 2.4.2.7
  AMP + diphosphate = 5-phospho-alpha-D-ribose 1-diphosphate + adenine [RHEA:16609]
  Location: Cytoplasm
  Evidence for the pathway: by sequence model

Pathway: AMP biosynthesis via salvage pathway (purine metabolism) in Lactobacillus delbrueckii subsp. bulgaricus (strain ATCC BAA-365 / Lb-18).
